MNXR146441: Squalene monooxygenase

Reaction: squalene (MNXM1363956) + H(+) (MNXM1) + O2 (MNXM735438) + NADPH (MNXM738702) = NADP(+) (MNXM5) + (S)-2,3-epoxysqualene (MNXM727928) + H2O (WATER)
Mass and charge balanced.
Compounds:
- squalene (MNXM1363956; chebi:15440), C30H50, charge 0, SMILES CC(C)=CCC/C(C)=C/CC/C(C)=C/CC/C=C(\C)CC/C=C(\C)CCC=C(C)C
- H(+) (MNXM1; mnx:PROTON), H, charge 1, SMILES [H+]
- O2 (MNXM735438; chebi:15379), O2, charge 0, SMILES O=O
- NADPH (MNXM738702; chebi:57783), C21H26N7O17P3, charge -4, SMILES NC(=O)C1=CN([C@@H]2O[C@H](COP(=O)([O-])OP(=O)([O-])OC[C@H]3O[C@@H](N4C=NC5=C4N=CN=C5N)[C@H](OP(=O)([O-])[O-])[C@@H]3O)[C@@H](O)[C@H]2O)C=CC1
- NADP(+) (MNXM5; chebi:58349), C21H25N7O17P3, charge -3, SMILES NC(=O)C1=CC=C[N+]([C@@H]2O[C@H](COP(=O)([O-])OP(=O)([O-])OC[C@H]3O[C@@H](N4C=NC5=C4N=CN=C5N)[C@H](OP(=O)([O-])[O-])[C@@H]3O)[C@@H](O)[C@H]2O)=C1
- (S)-2,3-epoxysqualene (MNXM727928; chebi:15441), C30H50O, charge 0, SMILES CC(C)=CCC/C(C)=C/CC/C(C)=C/CC/C=C(\C)CC/C=C(\C)CC[C@@H]1OC1(C)C
- H2O (WATER; mnx:WATER), H2O, charge 0, SMILES [H]O[H]
EC numbers: 1.14.13.132 (Transferred entry: 1.14.14.17); 1.14.14.17 (squalene monooxygenase); 1.14.99.7 (Transferred entry: 1.14.14.17)

The same reaction in each source database:
- BiGG SMO (Squalene monooxygenase): H2O H2O + Nicotinamide adenine dinucleotide phosphate + S  Squalene 2 3 epoxide C30H50O = H+ + Nicotinamide adenine dinucleotide phosphate - reduced + O2 O2 + Squalene C30H50
- BiGG SQLEr (Squalene epoxidase endoplasmic reticular NADP): S  Squalene 2 3 epoxide C30H50O + H2O H2O + Nicotinamide adenine dinucleotide phosphate = H+ + Nicotinamide adenine dinucleotide phosphate - reduced + O2 O2 + Squalene C30H50
- SABIO-RK 2736: H+ + NADPH + O2 + Squalene = H2O + NADP+ + (S)-2,3-Epoxysqualene
- ModelSEED rxn02063 (squalene,NADPH:oxygen oxidoreductase (2,3-epoxidizing); R02874; Squalene epoxidase; Squalene epoxidase (NADP); Squalene monooxygenase; Squalene,hydrogen-donor:oxygen oxidoreductase (2,3-epoxidizing); squalene 2,3-oxidocyclase; squalene epoxidase; squalene hydroxylase; squalene monooxygenase; squalene oxydocyclase; squalene-2,3-epoxidase; squalene-2,3-epoxide cyclase): NADPH + O2 + H+ + Supraene = H2O + NADP + Squalene 2,3-oxide
- ModelSEED rxn27213 (squalene-2,3-epoxide cyclase; SQUALENE-MONOOXYGENASE-RXN.r; Squalene epoxidase; Squalene epoxidase (NADP); Squalene monooxygenase; Squalene,hydrogen-donor:oxygen oxidoreductase (2,3-epoxidizing); squalene 2,3-oxidocyclase; squalene epoxidase; squalene hydroxylase; squalene monooxygenase; squalene oxydocyclase; squalene,NADPH:oxygen oxidoreductase (2,3-epoxidizing); squalene-2,3-epoxidase): NADPH + O2 + H+ + Supraene = H2O + NADP + Squalene 2,3-oxide
- ModelSEED rxn38679 (RXN66-282.e; Squalene epoxidase; Squalene epoxidase (NADP); Squalene monooxygenase; Squalene,hydrogen-donor:oxygen oxidoreductase (2,3-epoxidizing); squalene 2,3-oxidocyclase; squalene epoxidase; squalene hydroxylase; squalene monooxygenase; squalene oxydocyclase; squalene,NADPH:oxygen oxidoreductase (2,3-epoxidizing); squalene-2,3-epoxidase; squalene-2,3-epoxide cyclase): NADPH + O2 + H+ + Supraene = H2O + NADP + Squalene 2,3-oxide
- VMH HMR_1470: O2 + h + Nicotinamide adenine dinucleotide phosphate - reduced + squalene => Water + Nicotinamide adenine dinucleotide phosphate + (S)-2,3-epoxysqualene
- VMH SQLEr: O2 + h + Nicotinamide adenine dinucleotide phosphate - reduced + squalene => Water + Nicotinamide adenine dinucleotide phosphate + (S)-2,3-epoxysqualene
